Category: Cytokinetic bridge;Cytosol
Organism: Homo sapiens
Source: HPA subcellular, additional location

Members (8):
C17orf100, C5orf58, GDPD3, MEOX1, OLFM4, PRR35, RBM18, SNRNP25